Pathway figure: Gaining insights into diabetic cardiomyopathy from Drosophila
Paper: Gaining insights into diabetic cardiomyopathy from Drosophila. Soda Balla Diop, et al. Trends Endocrinol Metab. ;26(11):618-627. PMC4638170, F3
Candidate Homo sapiens genes, from OCR of the figure and alias matching: SRL, SRI, FAS, TCP1, CLOCK

Caption: Consumption of a high-fat diet (HFD) increases TOR signaling, leading to decreased ATGL/Bmm-PGC-1/srl and increased SREBP-FAS functions. ATGL-PGC-1 also regulates FAS independently of SREBP. HFD decreases the expression of CG9510 which itself can negatively affects heart function. High-sugar diet (HSD) controls obesity-induced heart dysfunction via the hexosamine biosynthetic pathway. Time-restricted feeding protects against cardiac dysfunction by regulating genes controlling the circadian clock, mitochondrial electron transport chain, and the TCP-1 Ring chaperone complex. Age-associated deterioration of heart function occurs via insulin/TOR signaling pathway and dFoxO. Exercise has a protective effect on heart function through upregulation of PGC-1/srl.
